SUPT5H
Organism: Homo sapiens
Identifier: O00267
Protein name: Transcription elongation factor SPT5

Regulation collected from pathway and interaction resources:
CDK9 (Cyclin-dependent kinase 9) activates SUPT5H [DIP, HINT, HPRD, PhosphoPoint, PhosphoSite, REACH, SIGNOR, dbPTM, iPTMnet; PMID 16327805, 10958691, 15201869, 23064645, 11145967, 11575923, 10757782, 16427012, 19941815, 25849141, 26399478]
CDK7 (Cyclin-dependent kinase 7) acts on SUPT5H [DIP, HINT, PhosphoSite; PMID 16327805, 10958691]
PRMT1 (Protein arginine N-methyltransferase 1) acts on SUPT5H [HPRD, HPRD-phos, SPIKE, dbPTM; PMID 12718890, 16713569]
PRMT5 (Protein arginine N-methyltransferase 5) acts on SUPT5H [HPRD, HPRD-phos, SPIKE, dbPTM; PMID 12718890, 15670829]
CDK1 (Cyclin-dependent kinase 1) acts on SUPT5H [HPRD, PhosphoSite, iPTMnet, phosphoELM; PMID 34534457]
Signalling regulators without a cited paper, each acts on SUPT5H: CDK2 [HPRD, PhosphoSite, iPTMnet, phosphoELM]; MAPK1 [iPTMnet]
Signalling regulators without a cited paper, each activates SUPT5H: MAPK9 [PhosphoNetworks, Wang]
AR (Androgen receptor) regulates transcription of SUPT5H [HTRIdb; PMID 20610535]
Phosphorylation at Ser666 by CDK9 [PhosphoSite]; CDK1 [HPRD, PhosphoSite, phosphoELM]; CDK2 [HPRD, PhosphoSite, phosphoELM]
Methylation at Arg681 by PRMT1 [HPRD, dbPTM; PMID 12718890]; PRMT5 [HPRD; PMID 12718890]
Methylation at Arg696 by PRMT1 [HPRD, dbPTM; PMID 12718890]; PRMT5 [HPRD; PMID 12718890]
Methylation at Arg698 by PRMT1 [HPRD, dbPTM; PMID 12718890]; PRMT5 [HPRD, dbPTM; PMID 12718890]
Phosphorylation at Thr768 by CDK9 [PhosphoSite, SIGNOR; PMID 16427012]
Phosphorylation at Ser773 by CDK9 [PhosphoSite]; CDK7 [PhosphoSite]
Phosphorylation at Thr775 by CDK9 [PhosphoSite, SIGNOR, dbPTM; PMID 16427012, 10757782]; CDK7 [PhosphoSite]; CDK2 [PhosphoSite]
Phosphorylation at Ser782 by CDK9 [PhosphoSite]; CDK7 [PhosphoSite]
Phosphorylation at Thr784 by CDK9 [PhosphoSite, SIGNOR, dbPTM; PMID 16427012, 10757782]; CDK7 [PhosphoSite]
Phosphorylation at Thr791 by CDK9 [HPRD, PhosphoSite, SIGNOR; PMID 16427012]; CDK2 [HPRD, PhosphoSite]
Phosphorylation at Thr799 by CDK9 [PhosphoSite, SIGNOR; PMID 16427012]
Phosphorylation at Thr806 by CDK9 [PhosphoSite, SIGNOR; PMID 16427012]
Phosphorylation at Thr814 by CDK9 [PhosphoSite, SIGNOR; PMID 16427012]
Binding partners, no direction known: C9orf78 [HPRD, SPIKE; PMID 16169070, 17145710]; DBN1 [HPRD, SPIKE; PMID 16169070, 17145710]; DCAF6 [HPRD, SPIKE; PMID 16169070, 17145710]; GTF3C1 [HPRD, SPIKE; PMID 16169070, 17145710]; H2AX [HPRD, SPIKE; PMID 16169070, 17145710]; IK [HPRD, SPIKE; PMID 16169070, 17145710]; PHYHIP [HPRD, SPIKE; PMID 16169070, 17145710]; PIN1 [HINT, HPRD, HuRI, IntAct, Lit-BM-17, SPIKE; PMID 11575923, 21988832, 32296183, 16713569]; POLR2A [BioGRID, HINT, HPRD, IntAct, Lit-BM-17, SPIKE; PMID 9450929, 10075709, 24814348, 26496610, 35271311, 36869814, 25416956, 10454543, 11940650, 18197258, 21880767]; PPIA [HPRD, Lit-BM-17, SPIKE; PMID 16169070, 17145710]; RTF1 [HINT, LMPID; PMID 24101474, 32541898, 35709268]; SAP30BP [HPRD, SPIKE; PMID 16169070]; SUPT4H1 [BioGRID, DIP, HINT, HPRD, IntAct, Lit-BM-17, SPIKE; PMID 19860741, 17404243, 26789250, 10075709, 12653964, 25502805, 26496610, 28892040, 30135578, 30135580, 30217970, 32541898, 34265249, 35271311, 35709268, 36869814, 37369200, 38401543, 10454543, 25416956, 27107012, 31515488, 12718890]; SUPT5H [HINT, HPRD; PMID 28892040, 10199401, 11112772, 11940650]; ZFYVE9 [HPRD, SPIKE; PMID 15231748]

Intercellular roles and location: intracellular